MNXR96395: reaction in the MetaNetX namespace

Reaction: 7 CO2 (MNXM13) + Octadecanoyl-ACP (n-C18:0ACP) (MNXM3075) + 16 NADP(+) (MNXM5) + 7 acyl carrier protein + 8 H2O (WATER) = acetoacetyl-[acp] (MNXM727386) + 7 carboxyacetyl-[acyl-carrier protein] (MNXM731937) + 16 NADPH (MNXM738702)
Not balanced or not checked.

The same reaction in each source database:
- BiGG C180SN: 7 Acyl carrier protein + 7 CO2 CO2 + 8 H2O H2O + 16 Nicotinamide adenine dinucleotide phosphate + Octadecanoyl-ACP (n-C18:0ACP) = Acetoacetyl-ACP + 23 H+ + 7 Malonyl-[acyl-carrier protein] + 16 Nicotinamide adenine dinucleotide phosphate - reduced
